MNXR147213: 2,4'-dihydroxyacetophenone oxidoreductase (C-C-bond-cleaving)

Reaction: 4-hydroxybenzoate (MNXM164) + 2 H(+) (MNXM1) + formate (MNXM39) = 2,4'-dihydroxyacetophenone (MNXM734501) + O2 (MNXM735438)
Mass and charge balanced.
Compounds:
- 4-hydroxybenzoate (MNXM164; chebi:17879), C7H5O3, charge -1, SMILES O=C([O-])C1=CC=C(O)C=C1
- H(+) (MNXM1; mnx:PROTON), H, charge 1, SMILES [H+]
- formate (MNXM39; chebi:15740), CHO2, charge -1, SMILES [H]C(=O)[O-]
- 2,4'-dihydroxyacetophenone (MNXM734501; chebi:35164), C8H8O3, charge 0, SMILES O=C(CO)C1=CC=C(O)C=C1
- O2 (MNXM735438; chebi:15379), O2, charge 0, SMILES O=O
EC numbers: 1.13.11.41 (2,4'-dihydroxyacetophenone dioxygenase)

The same reaction in each source database:
- KEGG R01305 (2,4'-dihydroxyacetophenone oxidoreductase (C-C-bond-cleaving)): 4-Hydroxyphenacyl alcohol + Oxygen <=> 4-Hydroxybenzoate + Formate
- MetaCyc 1.13.11.41-RXN: dioxygen + 2,4'-dihydroxyacetophenone => 2 H+ + formate + 4-hydroxybenzoate
- Rhea 24416: 2,4'-dihydroxyacetophenone + O2 = 4-hydroxybenzoate + formate + 2 H(+)
- ModelSEED rxn39287 (2,4'-dihydroxyacetophenone oxidoreductase (C-C-bond-cleaving)): O2 + 4-Hydroxyphenacyl alcohol = Formate + 2 H+ + 4-Hydroxybenzoate
